NGFR (nerve growth factor receptor)
Gallus gallus, PhosphoSitePlus regulatory sites

Protein type: Membrane protein, integral; Receptor, misc.
UniProt: P18519

Modified sites with a known effect (1):
- S266 phosphorylation: IAFKRWNsCKQNKQG | domain TNFR_16_TM | function: protein stabilization | PMID 19710323
